Organism: Rattus norvegicus
Source: CORUM 5.0

Subunits:
1. Adra1b
2. Gnao1

Complex: Adra1b-Gnao1 complex